EC 1.7.3.6: hydroxylamine oxidase (cytochrome) (BRENDA)
Synonyms: HAO, hydroxylamine oxidase, hydroxylamine oxidoreductase, hydroxylamine-cytochrome c oxidoreductase, hydroxylamine-cytochrome c reductase, oxidase, hydroxylamine HAO

Protein:
- Nitrosomonas europaea, Pseudomonas sp., Pseudomonas sp. S2.14, Arthrobacter globiformis, Arthrobacter globiformis IFO 3062 [Hooper 1977, Wehrfritz 1996, Kurokawa 1985]
- i.e. Thiosphaera pantotropha, heterotrophic nitrifying bacterium; Paracoccus denitrificans [Wehrfritz 1993]
- strain GB17, heterotrophic nitrifier; Paracoccus denitrificans [Moir 1996]
- NE1300 (Q82V11); Nitrosomonas europaea [Cedervall 2013]

Natural substrates and products:
- hydroxylamine + 2 ferricytochrome c -> nitroxyl + 2 ferrocytochrome c + 2 H+; Nitrosomonas europaea [Cedervall 2013]
- nitroxyl + 2 ferrocytochrome c + O2 + H+ -> nitrite + 2 ferricytochrome c + H2O; Nitrosomonas europaea [Cedervall 2013]

Substrates and products:
- the enzyme utilizes horse-heart cytochrome c as an electron acceptor but is unable to donate electrons to purified Pseudomonas denitrificans cytochrome c550 or pseudoazurin, or to Pseudomonas aeruginosa azurin; Pseudomonas sp., Pseudomonas sp. S2.14 [Wehrfritz 1996]
- hydroxylamine + ferricytochrome c550 -> nitroxyl + ferrocytochrome c550 + H+ (under aerobic assay conditions nitrite is the major reaction product but N2O is also detected at low levels. Under anaerobic conditions no nitrite is produced but N2O is detected, though at non-stoichiometric levels. The production of nitrite by Paracoccus denitrificans hydroxylamine oxidase is an oxygen-dependent reaction); Paracoccus denitrificans [Moir 1996]
- hydroxylamine + ferricytochrome c551 -> nitroxyl + ferrocytochrome c551 + H+; Paracoccus denitrificans [Wehrfritz 1993]
- hydroxylamine + horse heart ferricytochrome c -> nitroxyl + horse heart ferrocytochrome c + H+; Pseudomonas sp., Pseudomonas sp. S2.14 [Wehrfritz 1996]
- hydroxylamine + O2 -> nitrite + H2O + H+; Arthrobacter globiformis, Arthrobacter globiformis IFO 3062 [Kurokawa 1985]
- hydroxylamine + O2 -> nitrite + H2O + H+ (horse heart cytochrome. Under aerobic assay conditions nitrite is the major reaction product but N2O is also detected at low levels. Under anaerobic conditions no nitrite is produced but N2O is detected, though at non-stoichiometric levels. The production of nitrite by Paracoccus denitrificans hydroxylamine oxidase is an oxygen-dependent reaction); Paracoccus denitrificans [Moir 1996]
- hydroxylamine + pseudoazurin -> nitrite + reduced pseudoazurin; Paracoccus denitrificans [Wehrfritz 1993]
- hydroxylamine + pseudoazurin -> nitrite + reduced pseudoazurin (under aerobic assay conditions nitrite is the major reaction product but N2O is also detected at low levels. Under anaerobic conditions no nitrite is produced but N2O is detected, though at non-stoichiometric levels. The production of nitrite by Paracoccus denitrificans hydroxylamine oxidase is an oxygen-dependent reaction); Paracoccus denitrificans [Moir 1996]

Cofactors:
- does not contain cytochrome; Arthrobacter globiformis [Kurokawa 1985]
- non-heme iron enzyme; Paracoccus denitrificans [Wehrfritz 1993]
- cytochrome c554; Nitrosomonas europaea [Cedervall 2013]
- cytochrome P-460 (one heme in each HAO monomer is a highly unusual heme P460 that is the site of catalysis. Heme P460 contains two covalent cross-links between the porphyrin and a Tyr residue, structure analysis, overview); Nitrosomonas europaea [Cedervall 2013]
- heme; Pseudomonas sp. [Wehrfritz 1996]
- heme (hydroxylamine oxidoreductase is a 24-heme homotrimeric enzyme); Nitrosomonas europaea [Cedervall 2013]

Metals and ions:
- Fe (non-heme iron enzyme, the enzyme could possess a non-heme ferric iron centre that is lost when the 20000 Da polypeptide is subjected to SDS-PAGE, but that can be reconstituted by addition of Fe3+ ions to the refolded enzyme); Paracoccus denitrificans [Wehrfritz 1993]
- Fe2+ (the enzyme is activated 6fold and 21fold by 0.01 mM and 0.1 mM ferrous ions, respectively); Arthrobacter globiformis [Kurokawa 1985]
- Iron (contains 3-5 nonhaem, non-iron-sulfur iron atoms as prosthetic groups, predominantly coordinated by carboxylate ligands); Paracoccus denitrificans [Moir 1996]

Inhibitors (-):
- hardly inhibited by 0.1 mM KCN; Arthrobacter globiformis [Kurokawa 1985]
- cyanide (the cyanide-sensitive form of the enzyme exists only during turnover); Paracoccus denitrificans [Moir 1996]
- EDTA (1 mM, in 10 mM Tris/HCl, pH 8.0, almost complete inhibition); Paracoccus denitrificans [Moir 1996]
- EDTA (complete inhibition at 0.1 mM EDTA); Arthrobacter globiformis [Kurokawa 1985]
- H2O2 irreversible, inactivation most rapid at pH 9-10, overview: substrates which protect against inactivation; Nitrosomonas europaea [Hooper 1977]
- NaCl (15 mM, 50% inhibition of activity with horse heart cytochrome, activity with pseudoazurin or cytochrome c550 is inhibited only above 100 mM); Paracoccus denitrificans [Moir 1996]

IC50:
- 0.01 mM for EDTA (at pH 9.0 and 30°C); Arthrobacter globiformis [Kurokawa 1985]

KM:
- 0.01 mM for ferricytochrome c551 (pH 7.8, 25°C); Paracoccus denitrificans [Wehrfritz 1993]
- 0.033 mM for pseudoazurin (pH 7.8, 25°C); Paracoccus denitrificans [Wehrfritz 1993]
- 0.07 mM for horse heart ferricytochrome c (in 10 mM Tris-HC1 (pH 8.0), at 30°C); Pseudomonas sp. [Wehrfritz 1996]
- 0.35 mM for hydroxylamine (in 10 mM Tris-HC1 (pH 8.0), at 30°C); Pseudomonas sp. [Wehrfritz 1996]

kcat:
- 0.53 s-1 for hydroxylamine (pH 8, temperature not specified in the publication); Paracoccus denitrificans [Moir 1996]

Specific activity:
- 3.6 µmol/min/mg (in 10 mM Tris-HC1 (pH 8.0), at 30°C); Pseudomonas sp. [Wehrfritz 1996]

Function:
- one heme in each HAO monomer is a highly unusual heme P460 that is the site of catalysis, Enzyme structure analysis and molecular docking, modelling; Nitrosomonas europaea [Cedervall 2013]
- physiological function (enzyme HAO catalyzes the conversion of hydroxylamine to nitrite in nitrifying bacteria, that is key reaction in the nitrogen cycle. The enzyme HAO, protein NE1300, may play a structural role in the ternary complex with cytochrome c554, the physiological electron acceptor of HAO. Two of HAO's product electrons are subsequently transferred back to ammonia monooxygenase as substrate electrons, and the other two electrons contribute to the electrochemical gradient through a terminal oxidase in the cytoplasmic membrane); Nitrosomonas europaea [Cedervall 2013]

Expression:
- Nitrosomonas sp. in energy-depleted cells, hao 3 gene expression is increased in the presence of 30 mM NH4+ (up-regulated) [Hirota 2006]

Localisation:
- periplasm; Paracoccus denitrificans, Pseudomonas sp., Nitrosomonas europaea [Wehrfritz 1993, Wehrfritz 1996, Cedervall 2013]

Subunits:
- x * 19000, SDS-PAGE; Pseudomonas sp. [Wehrfritz 1996]
- x * 20000, SDS-PAGE; Paracoccus denitrificans [Wehrfritz 1993]
- homotrimer (3 * 67000, SDS-PAGE); Nitrosomonas europaea [Cedervall 2013]

Molecular weight:
- 19000 Da (x * 19000, SDS-PAGE); Pseudomonas sp. [Wehrfritz 1996]
- 20000 Da (x * 20000, SDS-PAGE); Paracoccus denitrificans [Wehrfritz 1993]

pH optimum:
- 10 (activity with pseudoazurin); Paracoccus denitrificans [Moir 1996]
- 11 (activity with cytochrome c550 continues to increase to pH 11); Paracoccus denitrificans [Moir 1996]
- 8.5 (activity with horse heart cytochrome c); Paracoccus denitrificans [Moir 1996]
- 8.7; Pseudomonas sp. [Wehrfritz 1996]
- 9; Arthrobacter globiformis [Kurokawa 1985]

pH range:
- 7.3-11.5 (pH 7.3: about 35% of maximal activity, pH 11.5: about 50% of maximal activity activity with pseudoazurin); Paracoccus denitrificans [Moir 1996]
- 7.6-10 (pH 7.6: about 50% of maximal activity, pH 10.0: about 35% of maximal activity with horse heart cytochrome c); Paracoccus denitrificans [Moir 1996]
- 8-11 (activity with cytochrome c550 continues to increase to pH 11, activity at pH 8 is about 50% of the activity at pH 11); Paracoccus denitrificans [Moir 1996]

Thermal stability:
- 70 °C (90% loss of activity after 1 min at 70°C); Arthrobacter globiformis [Kurokawa 1985]

Crystal structure:
- purified native enzyme, mixing of 0.002 ml of protein in 20 mM Tris-HCl, pH 8.1, with 0.002 ml of crystallization solution containing 0.1 M potassium nitrate, 0.1 M MES-Na buffer, pH 7.5, and 46% v/v PEG 400, X-ray diffraction structure determination and analysis at 2.1 A resolution, modelling; Nitrosomonas europaea [Cedervall 2013]

Purification:
- native enzyme by ammonium sulfate fractionation, gel filtration, ultracentrifugation, again gel filtration, followed by anion exchange chromatography; Nitrosomonas europaea [Cedervall 2013]
- partial; Paracoccus denitrificans [Wehrfritz 1993]

Names used:
- HAO; Pseudomonas sp., Nitrosomonas europaea [Wehrfritz 1996, Cedervall 2013]
- hydroxylamine oxidase; Paracoccus denitrificans [Moir 1996]
- hydroxylamine oxidoreductase; Nitrosomonas europaea [Cedervall 2013]
- hydroxylamine-cytochrome c oxidoreductase; Pseudomonas sp. [Wehrfritz 1996]
- hydroxylamine-cytochrome c reductase; Arthrobacter globiformis [Kurokawa 1985]
- protein NE1300; Nitrosomonas europaea [Cedervall 2013]

References:
[Hooper 1977] Hooper, A.B.; Terry, K.R. Hydroxylamine oxidoreductase from Nitrosomonas: inactivation by hydrogen peroxide (1977), Biochemistry, 16, 455-459.
[Moir 1996] Moir, J.W.B.; Wehrfritz, J.M.; Spiro, S.; Richardson, D.J. The biochemical characterization of a novel non-heme-iron hydroxylamine oxidase from Paracoccus denitrificans GB17 (1996), Biochem. J., 319, 823-827.
[Wehrfritz 1993] Wehrfritz, J.M.; Reilly, A.; Spiro, S.; Richardson, D.J. Purification of hydroxylamine oxidase from Thiosphaera pantotropha. Identification of electron acceptors that couple heterotrophic nitrification to aerobic denitrification (1993), FEBS Lett., 335, 246-250.
[Hirota 2006] Hirota, R.; Kuroda, A.; Ikeda, T.; Takiguchi, N.; Ohtake, H.; Kato, J. Transcriptional analysis of the multicopy hao gene coding for hydroxylamine oxidoreductase in Nitrosomonas sp. strain ENI-11 (2006), Biosci. Biotechnol. Biochem., 70, 1875-1881.
[Wehrfritz 1996] Wehrfritz, J.; Carter, J.; Spiro, S.; Richardson, D. Hydroxylamine oxidation in heterotrophic nitrate-reducing soil bacteria and purification of a hydroxylamine-cytochrome c oxidoreductase from a Pseudomonas species (1996), Arch. Microbiol., 166, 421-424.
[Kurokawa 1985] Kurokawa, M.; Fukumori, Y.; Yamanaka, T. A hydroxylamine-cytochrome c reductase occurs in the heterotrophic nitrifier Arthrobacter globiformis (1985), Plant Cell Physiol., 26, 1439-1442.
[Cedervall 2013] Cedervall, P.; Hooper, A.B.; Wilmot, C.M. Structural studies of hydroxylamine oxidoreductase reveal a unique heme cofactor and a previously unidentified interaction partner (2013), Biochemistry, 52, 6211-6218 .